Dihydrostreptomycin 6-phosphate (cpd00899) in ModelSEED biochemistry

formula C21H43N7O15P, charge 1, mass 665.0; SMILES C[NH2+][C@@H]1[C@H](O[C@H]2[C@H](O[C@H]3[C@H](O)[C@@H](OP(=O)([O-])[O-])[C@H]([NH+]=C(N)N)[C@@H](O)[C@@H]3[NH+]=C(N)N)O[C@@H](C)[C@]2(O)CO)O[C@@H](CO)[C@H](O)[C@H]1O; InChIKey DCRWHJGCOKPJBN-TWBNDLJKSA-O

Synonyms: [2-deoxy-2-(dimethylazaniumyl)-alpha-L-glucopyranosyl]-(1->2)-[5-deoxy-3-C-hydroxymethyl-alpha-L-lyxofuranosyl]-(1->4)-{N',N'''-[(1,3,5/2,4,6)-2,4,5-trihydroxy-6-(phosphonatooxy)cyclohexane-1,3-diyl]diguanidinium}; dihydrostreptomycin 6-phosphate cation

KEGG C01221; MetaCyc DIHYDROSTREPTOMYCIN-6-PHOSPHATE; ChEBI 57797

Formed in:
- NADH + H+ + Streptomycin 6-phosphate <=> NAD + Dihydrostreptomycin 6-phosphate (rxn03804)
- O-1,4-alpha-L-Dihydrostreptosyl-streptidine 6-phosphate + NDP-N-methyl-L-glucosamine <=> NDP + Dihydrostreptomycin 6-phosphate (rxn04233)
- O-1,4-alpha-L-Dihydrostreptosyl-streptidine 6-phosphate + CDP-N-methyl-L-glucosamine <=> H+ + CDP + Dihydrostreptomycin 6-phosphate (rxn25594)
Consumed in:
- ATP + Dihydrostreptomycin 6-phosphate <=> ADP + H+ + Dihydrostreptomycin 3'alpha,6-bisphosphate (rxn02436, EC 2.7.1.88)
- Dihydrostreptomycin 6-phosphate => 2 H+ + Streptomycin 6-phosphate (rxn25595)
- Dihydrostreptomycin 6-phosphate + Acceptor <=> Streptomycin 6-phosphate + Donor-H2 (rxn43436)